Relations between molecules in a Homo sapiens pathway from PathBank.
Pathway Commons derived these pairs by rule from the database's reactions. Any PMIDs belong to those reactions, and may not test the pair.

- Each of ABCC8, KCND2, KCNE2, KCNH2, KCNIP2 controls transport of the chemical potassium(1+) [PMID 9023774, 9230439, 9452476, 9831708, 10025409, 10219239 and 51 more].
- ALG10B controls transport of the chemical potassium(1+).
- Each of CACNA1A, CACNB1, GRIN1, GRIN2A, ORAI1 controls transport of the chemical calcium(2+) [PMID 1309948, 2457808, 2844759, 5961668, 6218823, 8107964 and 49 more].
- Each of CACNA1C, CACNA2D2 controls transport of the chemical calcium(2+) [PMID 1309948, 2457808, 2844759, 5961668, 6218823, 7641683 and 63 more].
- Each of CACNA1G, CACNA1H, GRIN3A, KCNQ2, KCNQ3, KCNQ4, KCNQ5 controls transport of the chemical calcium(2+).
- Each of CHRNA4, CHRNB2 controls transport of the chemical potassium(1+); calcium(2+) [PMID 1309948, 2457808, 2844759, 5961668, 6218823, 8107964 and 49 more].
- SLC2A2 controls transport of the chemical D-glucopyranose [PMID 1701966, 2182619, 2656669, 3103217, 3170580, 3399500 and 23 more].
- Found in complexes with one another: CACNA1A, CACNA2D2, CACNB1.

Genes (23): ABCC8, ALG10B, CACNA1A, CACNA1C, CACNA1G, CACNA1H, CACNA2D2, CACNB1, CHRNA4, CHRNB2, GRIN1, GRIN2A, GRIN3A, KCND2, KCNE2, KCNH2, KCNIP2, KCNQ2, KCNQ3, KCNQ4, KCNQ5, ORAI1, SLC2A2
Small molecules (3): D-glucopyranose; calcium(2+); potassium(1+)

Pathway: Pancreas Function - Delta Cell